3,7,12-trihydroxycholestan-26-al
Danio rerio, Comparative Toxicogenomics Database, MeSH C029097

Effects on cell and tissue processes:
- [[chromic chloride results in increased abundance of Chromium] which affects bile acid metabolic process] which results in increased abundance of 3,7,12-trihydroxycholestan-26-al, in Embryo, Nonmammalian (PMID 36727205)
- [[Potassium Dichromate results in increased abundance of Chromium] which affects bile acid metabolic process] which results in increased abundance of 3,7,12-trihydroxycholestan-26-al, in Embryo, Nonmammalian (PMID 36727205)
